DCAF13 (DDB1 and CUL4 associated factor 13)
Homo sapiens, UbiBrowser, known E3 ligase substrates

E3 family: DCAF

Substrates (1):
- TP53 (tumor protein p53): We also demonstrate that DCAF13 can bind to p53 protein, leading to K48-linked ubiquitination and degradation of p53.; PMID 38163876
